Organism: Drosophila melanogaster

Ligands in cell-cell communication lists:
- side: listed by FlyPhoneDB2; high rank; annotation

Receptor: beat-Ia